A drug

## Properties
- Formula: C16H17N2O4S. C19H21ClN3
- Exact mass: 659.2333
- Mol weight: 660.22

## Efficacy
- Antibacterial, Cell wall biosynthesis inhibitor

## Targets
- penicillin binding protein

## Pathways of the targets
- Peptidoglycan biosynthesis (ko00550)

## Interactions
- Drug interaction

## Class
- Antibacterial
- DG01710  beta-Lactam antibiotic
- DG01713  Penicillin skeleton group
- DG01480  Penicillin
- DG01778  beta-Lactamase sensitive penicillin

Name of this drug: Clemizole penicillin (INN)
KEGG drug D07712

## Classification
- Anatomical Therapeutic Chemical (ATC) classification > J ANTIINFECTIVES FOR SYSTEMIC USE > J01 ANTIBACTERIALS FOR SYSTEMIC USE > J01C BETA-LACTAM ANTIBACTERIALS, PENICILLINS > J01CE Beta-lactamase sensitive penicillins > J01CE01 Benzylpenicillin
- Anatomical Therapeutic Chemical (ATC) classification > S SENSORY ORGANS > S01 OPHTHALMOLOGICALS > S01A ANTIINFECTIVES > S01AA Antibiotics > S01AA14 Benzylpenicillin
- Drug groups > Antibacterial > DG01710  beta-Lactam antibiotic > DG01713  Penicillin skeleton group > DG01480  Penicillin > DG00534  Benzylpenicillin
- Drug groups > Antibacterial > DG01778  beta-Lactamase sensitive penicillin > DG00534  Benzylpenicillin
- Antimicrobials > Antibacterials > Cell wall biosynthesis inhibitor, beta-lactam > beta-Lactamase sensitive penicillin

## Comment
- ATC code: J01CE01 S01AA14
- Chemical structure group: DG00534
- Product (DG00534): D01053<JP/US> D02157<JP/US> D05408<US>

## Cross-references
- CAS: 6011-39-8
- PubChem: 51092008
- ChEBI: 52139
- LigandBox: D07712
